Pathway: protein lipoylation via endogenous pathway
Organism: Corynebacterium kroppenstedtii (strain DSM 44385 / JCM 11950 / CIP 105744 / CCUG 35717)

Class: Protein modification

Sub-pathway: protein N(6)-(lipoyl)lysine from octanoyl-[acyl-carrier-protein]
Step 2 of 2: Lipoyl synthase, gene lipA (ckrop_0698), UniProt C4LI04, EC 2.8.1.8
  [[Fe-S] cluster scaffold protein carrying a second [4Fe-4S](2+) cluster] + N(6)-octanoyl-L-lysyl-[protein] + 2 oxidized [2Fe-2S]-[ferredoxin] + 2 S-adenosyl-L-methionine + 4 H(+) = [[Fe-S] cluster scaffold protein] + N(6)-[(R)-dihydrolipoyl]-L-lysyl-[protein] + 4 Fe(3+) + 2 hydrogen sulfide + 2 5'-deoxyadenosine + 2 L-methionine + 2 reduced [2Fe-2S]-[ferredoxin] [RHEA:16585]
  Cofactors: [4Fe-4S] cluster
  Location: Cytoplasm
  Evidence for the pathway: by sequence model
